MNXR137073: Glycerone transport via proton symport

Reaction: PMF [side 1] + dihydroxyacetone [side 1] = PMF [side 2] + dihydroxyacetone [side 2]
Mass and charge balanced. Transport between compartments.
Compounds:
- PMF (MNXM01; mnx:PMF), H, charge 1, SMILES [H+]
- dihydroxyacetone (MNXM460; chebi:16016), C3H6O3, charge 0, SMILES O=C(CO)CO

The same reaction in each source database:
- ModelSEED rxn12553 (Glycerone transport via proton symport): H+ [outside] + Glycerone [outside] = H+ [inside] + Glycerone [inside]
